MLS1 (SGD:S000005061)
GO-CAM causal activity model. Organism: Saccharomyces cerevisiae S288C.

Annotated activities:
- MLS1 has malate synthase activity [mutant phenotype: PMID 8878673]
- MLS1 acts in glyoxylate cycle [mutant phenotype: PMID 8878673]
Other statements:
- MLS1 (located in cytoplasm) [high throughput direct assay: PMID 11914276]
- MLS1 (located in cytosol) [direct assay: PMID 11846793]
- MLS1 (located in peroxisomal matrix) [direct assay: PMID 11846793]
- MLS1 (located in peroxisome) [direct assay: PMID 27678487]